MNXR172781: prostaglandin-D synthase

Reaction: L-PGDS (MNXM1100157) + all-trans-retinoate (MNXM1364381) = Enzyme-ligand complex (MNXM162296)
Not balanced or not checked.
Compounds:
- L-PGDS (MNXM1100157; sabiorkM:31010)
- all-trans-retinoate (MNXM1364381; chebi:35291), C20H27O2, charge -1, SMILES CC1=C(/C=C/C(C)=C/C=C/C(C)=C/C(=O)[O-])C(C)(C)CCC1
- Enzyme-ligand complex (MNXM162296; sabiorkM:29030)
EC numbers: 5.3.99.2 (prostaglandin-D synthase)

The same reaction in each source database:
- SABIO-RK 14984: Retinoate + L-PGDS = Enzyme-ligand complex
